Possible Homo sapiens genes, matched automatically to the figure's text: BAD, BCL2, WNT5A, BAX

Caption: In normal B cells, Mir-15/16 target Bcl2. BAC and BAD can activate apoptosis. ROR1 is not expressed thus Wnt5a cannot activate the proliferation pathway (A). In leukemic cells, lack of miR-15/16 is the cause of Bcl2 overexpression that leads to apoptosis inhibition. ROR1 is expressed in the surface of leukemic cells thus wnt5a activates the proliferation pathway (B). Therapeutic implication of combined treatment with Venetoclax, that targets Bcl2 and Cirmtuzumab that binds to ROR1: the antiapoptotic pathway is initiated and the cell proliferation pathway is inhibited (C).
Paper: MicroRNA dysregulation and multi-targeted therapy for cancer treatment. Veronica Balatti, et al. Adv Biol Regul. ;75:100669-100669. PMC7056524, Figure 1
Pathway figure: In normal B cells, Mir-15/16 target Bcl2
